homogalacturonan biosynthesis

Organism: Arabidopsis thaliana
Source: AraCyc 15.0

Reaction steps:
1. a homogalacturonan + UDP-α-D-galacturonate => a homogalacturonan + UDP (EC 2.4.1.43; 2.4.1.43-RXN)
   enzyme: polygalacturonate 4-α-galacturonosyltransferase, encoded by GAUT15 (AT3G58790.1), GAUT14 (AT5G15470.1), GAUT3 (AT4G38270.1), GAUT12 (AT5G54690.1), GAUT11 (AT1G18580.1), GAUT6 (AT1G06780.2), GAUT8 (AT3G25140.1), GAUT9 (AT3G02350.1), GAUT5 (AT2G30575.1), GAUT4 (AT5G47780.1), GAUT10 (AT2G20810.1), GAUT7 (AT2G38650.1); evidence: computational, PMID 16540543
   enzyme: polygalacturonate 4-α-galacturonosyltransferase, encoded by AT1G24170.1, AT3G50760.1, AT1G13250.1, AT1G02720.1, AT3G28340.1, AT4G02130.1, AT1G19300.1, AT1G70090.1, AT3G62660.1, AT3G06260.1; evidence: computational
   enzyme: UDP-D-galacturonate:1,4-a-poly-D-galacturonate 4-a-D-galacturonosyltransferase, encoded by AT2G46480.4, AT3G01040.2; evidence: computational
   enzyme: polygalacturonate 4-α-galacturonosyltransferase, encoded by GAUT1 (AT3G61130.1); evidence: experimental, PMID 16540543
2. S-adenosyl-L-methionine + a homogalacturonan => methyl-esterified homogalacturonan + S-adenosyl-L-homocysteine + H+ (EC 2.1.1; RXN-2081)
   no enzyme is linked to this step in the database

Genes (25): GAUT15, GAUT14, LGT9, GAUT3, GAUT12, GATL2, GATL3, GAUT11, GATL5, GAUT6, QUA1, GATL10, GATL6, GAUT9, PARVUS, LGT8, LGT5, GATL7, GAUT2, GAUT4, GAUT1, GAUT10, GAUT7, GATL4, GAUT13

Identifier: PWY-1061
Synonyms: pectin biosynthesis
Pathway class: Primary Cell Wall; Polysaccharide Biosynthesis
Linked pathways: UDP-α-D-galacturonate -> UDP-D-galacturonate biosynthesis II (from D-galacturonate) -> UDP-D-galacturonate biosynthesis I (from UDP-D-glucuronate)
Evidence: experimental
References: PMID 11554482, 11553763, 10482684, 10805450, 15563616

Summary:
Homogalacturonan (HGA) is a linear chain of 1,4-linked a-D-galacturonic acid residues in which some of the carboxyl groups are methyl esterified. HGA accounts for up to 60% of the pectin found in primary cell walls of all plants.

To synthesize HGA, UDP-galacturonate is formed from UDP-glucuronate in the cytosol. UDP- galacturonate is then transported into the Golgi by a proposed UDP- galacturonate:UMP antiporter. The galacturonate residue is transferred onto a growing HGA chain. Some of the newly added galacturonate residues are methyl esterifed at the C-6 carboxyl group. Vesicles containing the newly synthesized HGA are targeted to and fuse with the plasmamembrane thereby releasing the HGA into the exocellular space for subsequent incorporation into the wall.
